[phosphate](n) + CTP = [phosphate](n+1) + CDP
Rhea reaction RHEA:55408

Left side:
- [phosphate](n): POLYMER:9859; formula HO(O3P)n, charge (-1)(-1)n; polymer of CHEBI:16838
- CTP [CTP(4−)]: CHEBI:37563; formula C9H12N3O14P3, charge -4; SMILES Nc1ccn([C@@H]2O[C@H](COP(=O)([O-])OP(=O)([O-])OP(=O)([O-])[O-])[C@@H](O)[C@H]2O)c(=O)n1
Right side:
- [phosphate](n+1): POLYMER:14280; formula HO(O3P)n+1, charge (-1)(-1)n+1; polymer of CHEBI:16838
- CDP [CDP(3−)]: CHEBI:58069; formula C9H12N3O11P2, charge -3; SMILES Nc1ccn([C@@H]2O[C@H](COP(=O)([O-])OP(=O)([O-])[O-])[C@@H](O)[C@H]2O)c(=O)n1
Status: approved, chemically balanced.

Enzymes curated in Swiss-Prot (3 proteins, 1 organisms):
- Ruegeria pomeroyi (strain ATCC 700808 / DSM 15171 / DSS-3) (Silicibacter pomeroyi): SPO1727, NDP-polyphosphate phosphotransferase 3 (Q5LSN8; experimental; PMID:24930102); ppk2, NDP-polyphosphate phosphotransferase 2 (Q5LU04; experimental; PMID:24930102); SPO0224, NDP-polyphosphate phosphotransferase 1 (Q5LX16; experimental; PMID:24930102)

Literature: PMID:24930102
